Reactions of EC class 1.7.2 outside named pathways (BKMS-react)

- hydroxylamine dehydrogenase (EC 1.7.2.6): hydroxylamine + O2 = nitrite + H2O + H+
   note: not using oxygen directly, but electron-transferring (see R08757+R02161+R00081); natural substrates
   ids: KEGG R00793; MetaCyc RXN-13595; BRENDA BR36984
- nitric oxide reductase (cytochrome c) (EC 1.7.2.5): N2O + NADP+ + H2O = 2 NO + NADPH + H+
   note: natural substrates
   ids: MetaCyc RXN-12112,RXN-14137; SABIO-RK 10229; BRENDA BR49574
- nitric oxide reductase (cytochrome c) (EC 1.7.2.5): nitric oxide + reduced pseudoazurin = nitrous oxide + oxidized pseudoazurin + H2O
   note: Contains heme and nonheme iron.; natural substrates, generic
   ids: MetaCyc RXN-12643; BRENDA BS406143
- hydrazine dehydrogenase (EC 1.7.2.8): hydroxylamine + 2 acceptor + H2O = nitrite + 2 reduced acceptor + H+
   note: natural substrates, generic
   ids: MetaCyc RXN-3462; BRENDA BS413414
- nitrite reductase (NO-forming) (EC 1.7.2.1): 4 ferrocytochrome c + O2 + 4 H+ = 4 ferricytochrome c + 2 H2O
   note: natural substrates
   ids: KEGG R00081; SABIO-RK 563; BRENDA BR37111
- hydroxylamine dehydrogenase (EC 1.7.2.6); hydroxylamine oxidase (EC 1.7.2.9): hydroxylamine + 3 ferricytochrome c = nitric oxide + 3 ferrocytochrome c + 3 H+
   note: natural substrates, protein
   ids: BRENDA BR50248
- hydrazine synthase (EC 1.7.2.7): hydrazine + H2O + 3 ferricytochrome c = nitric oxide + ammonium + 3 ferrocytochrome c
   note: natural substrates, protein
   ids: BRENDA BR51655
- nitrite reductase (NO-forming) (EC 1.7.2.1): nitrite + ferrocytochrome c2 = NO + H2O + ferricytochrome c2
   note: natural substrates, protein
   ids: KEGG R00784; BRENDA BS386616
- nitrite reductase (NO-forming) (EC 1.7.2.1): NO2- + reduced pseudoazurin = NO + oxidized pseudoazurin
   note: natural substrates
   ids: SABIO-RK 6562; BRENDA BS260636
- nitrite reductase (NO-forming) (EC 1.7.2.1): Oxygen + 4 Ferrocytochrome c2 <=> 4 Ferricytochrome c2 + 2 H2O
   note: natural substrates, protein
   ids: KEGG R00082
- nitrite reductase (NO-forming) (EC 1.7.2.1): Acceptor + 2 Nitric oxide + 2 H2O <=> Reduced acceptor + 2 Nitrite
   note: cytochrome c serves as the acceptor (see R00783); natural substrates, generic
   ids: KEGG R00280
- trimethylamine-N-oxide reductase (EC 1.7.2.3): trimethylamine + oxidized c-type cytochrome + H2O = trimethylamine N-oxide + reduced c-type cytochrome + H+
   note: natural substrates, generic, protein
   ids: MetaCyc 1.7.2.3-RXN
- trimethylamine-N-oxide reductase (EC 1.7.2.3): trimethylamine + oxidized TorC protein + H2O = trimethylamine N-oxide + reduced TorC protein + H+
   note: natural substrates, generic, protein
   ids: MetaCyc RXN-19618
- trimethylamine-N-oxide reductase (EC 1.7.2.3): trimethylamine + oxidized TorY protein + H2O = trimethylamine N-oxide + reduced TorY protein + H+
   note: natural substrates, generic, protein
   ids: MetaCyc RXN-19619
- nitrous-oxide reductase (EC 1.7.2.4): N2O + reduced pseudoazurin = N2 + oxidized pseudoazurin
   note: natural substrates, generic
   ids: BRENDA BS424916
- hydrazine dehydrogenase (EC 1.7.2.8): hydroxylamine + NH3 + cytochrome c-554 = NO2 + H2O + reduced cytochrome c-554
   note: natural substrates
   ids: BRENDA BS402696
- nitrite reductase (NO-forming) (EC 1.7.2.1): nitrite + reduced azurin I = NO + oxidized azurin I
   note: natural substrates, generic
   ids: BRENDA BS386617
- nitrite reductase (cytochrome; ammonia-forming) (EC 1.7.2.2): NO + 5 ferrocytochrome c + 5 H+ = NH3 + H2O + 5 ferricytochrome c
   note: natural substrates, protein
   ids: BRENDA BS375211
- nitrite reductase (NO-forming) (EC 1.7.2.1): nitrite + electron donor = NO + oxidized electron donor
   note: natural substrates, generic
   ids: BRENDA BS375202
- nitrite reductase (NO-forming) (EC 1.7.2.1): nitrite + reduced electron donor = NO + H2O + oxidized electron donor
   note: natural substrates, generic
   ids: BRENDA BS375207
- nitric oxide reductase (cytochrome c) (EC 1.7.2.5): nitric oxide + reduced pseudoazurin = nitrous oxide + pseudoazurin + H2O
   note: natural substrates
   ids: BRENDA BS386614
- nitrite reductase (NO-forming) (EC 1.7.2.1): nitrite + ferrocytochrome c550 = NO + ferricytochrome c550
   note: natural substrates
   ids: BRENDA BS375203
- nitrite reductase (NO-forming) (EC 1.7.2.1): nitric oxide + H2O + ferricytochrome c552 = nitrite + ferrocytochrome c552 + 2 H+
   note: natural substrates
   ids: BRENDA BS440352
- nitrite reductase (NO-forming) (EC 1.7.2.1): NO2- + reduced cytochrome c550 = NO + oxidized cytochrome c550
   note: natural substrates
   ids: BRENDA BS370214
- trimethylamine-N-oxide reductase (EC 1.7.2.3): trimethylamine N-oxide + NADH = NAD+ + trimethylamine + H2O
   note: natural substrates
   ids: BRENDA BS371197
- nitrite reductase (NO-forming) (EC 1.7.2.1): reduced azurin + O2 = oxidized azurin + H2O
   note: natural substrates, generic
   ids: BRENDA BS370565
- hydrazine synthase (EC 1.7.2.7): nitric oxide + ammonium + 3 H+ = hydrazine + H2O
   note: natural substrates
   ids: BRENDA BS461654
- trimethylamine-N-oxide reductase (EC 1.7.2.3): trimethylamine-N-oxide + enzyme-MoIV = trimethylamine + enzyme-MoVI + H2O
   note: natural substrates
   ids: BRENDA BS395007
- nitrite reductase (cytochrome; ammonia-forming) (EC 1.7.2.2): nitrite + acceptor = NH3 + oxidized acceptor + H2O
   note: natural substrates, generic
   ids: BRENDA BS413506
- nitrous-oxide reductase (EC 1.7.2.4): nitrogen + H2O + acceptor = nitrous oxide + reduced acceptor
   note: natural substrates, generic
   ids: BRENDA BS260294
- hydrazine dehydrogenase (EC 1.7.2.8): hydroxylamine + NH3 + acceptor = N2 + H2O + reduced acceptor
   note: natural substrates, generic
   ids: BRENDA BR49170
- nitric oxide reductase (cytochrome c) (EC 1.7.2.5): 2 nitric oxide + reduced acceptor = nitrous oxide + acceptor + H2O
   note: natural substrates, generic
   ids: BRENDA BS260660
- trimethylamine-N-oxide reductase (EC 1.7.2.3): trimethylamine + 2 (ferricytochrome c)-subunit + H2O = trimethylamine N-oxide + 2 (ferrocytochrome c)-subunit + 2 H+
   note: natural substrates
   ids: BRENDA BR40350
- hydroxylamine dehydrogenase (EC 1.7.2.6): hydroxylamine + ferricytochrome c554 + H2O = nitrite + ferrocytochrome c554 + H+
   note: natural substrates
   ids: BRENDA BS419432
- nitrite reductase (cytochrome; ammonia-forming) (EC 1.7.2.2): sulfite + 6 ferrocytochrome c + 6 H+ = H2S + 3 H2O + 6 ferricytochrome c
   note: natural substrates, protein
   ids: BRENDA BS402939